EC 6.3.3.2: 5-formyltetrahydrofolate cyclo-ligase (BRENDA) (part 2 of 2)
Reaction: ATP + 5-formyltetrahydrofolate = ADP + phosphate + 5,10-methenyltetrahydrofolate

Meier, C.; Carter, L.G.; Winter, G.; Owens, R.J.; Stuart, D.I.; Esnouf, R.M. Structure of 5-formyltetrahydrofolate cyclo-ligase from Bacillus anthracis (BA4489) (2007), Acta Crystallogr. Sect. F, F63, 168-172.
Organisms: Bacillus anthracis, Bacillus anthracis BA4489
Protein: Q81LX0 [Bacillus anthracis, Bacillus anthracis BA4489]
Substrates and products: ATP + 5-formyltetrahydrofolate -> ADP + 5,10-methenyltetrahydrofolate + phosphate [Bacillus anthracis, Bacillus anthracis BA4489]
Cofactors: ATP [Bacillus anthracis]
Metals and ions: Mg2+ (dependent) [Bacillus anthracis]
Subunits: dimer (x-ray crystallography) [Bacillus anthracis]
Crystal structure: cocrystallization with folinate, ATP and Mg2+, sitting drop vapour diffusion method using 25% polyethylene glycol 3350, 100 mM bis-Tris pH 5.5 [Bacillus anthracis]
Cloning: expressed in Escherichia coli (strain Rosetta pLysS) [Bacillus anthracis]
Purification: Ni-NTA affinity chromatography and gel filtration [Bacillus anthracis]
Names used: 5,10-Methenyltetrahydrofolate synthetase [Bacillus anthracis]; MTHFS [Bacillus anthracis]

Anguera, M.C.; Stover, P.J. Methenyltetrahydrofolate synthetase is a high-affinity catecholamine-binding protein (2006), Arch. Biochem. Biophys., 455, 175-187.
Organisms: Mus musculus, Oryctolagus cuniculus
Substrates and products: ATP + 5-formyltetrahydrofolate -> ADP + 5,10-methenyltetrahydrofolate + phosphate [Mus musculus, Oryctolagus cuniculus]
Activators (+): dopamine (0.02 mM, increases the initial rapid phase of folate turnover by 4%) [Mus musculus]; L-dopa does not affect folate turnover rate [Mus musculus]; N-acetyldopamine (0.02 mM, accelerates markedly folate turnover) [Mus musculus]
Source tissue: liver [Mus musculus, Oryctolagus cuniculus]
Molecular weight: 25210 Da (calculated from amino acid sequence) [Mus musculus]; 25220 Da (MALDI-TOF) [Mus musculus]
Cloning: expressed in Escherichia coli BL21 Star cells and MCF-7 cells [Mus musculus, Oryctolagus cuniculus]
Names used: Methenyltetrahydrofolate synthetase [Mus musculus, Oryctolagus cuniculus]; MTHFS [Mus musculus, Oryctolagus cuniculus]

Field, M.S.; Szebenyi, D.M.; Perry, C.A.; Stover, P.J. Inhibition of 5,10-methenyltetrahydrofolate synthetase (2007), Arch. Biochem. Biophys., 458, 194-201.
Organisms: Mus musculus
Substrates and products: ATP + 5-formyltetrahydrofolate => ADP + 5,10-methenyltetrahydrofolate + phosphate; 5-formyltetrahydrohomofolate, 10-formyltetrahydrohomofolate, and 5-formyl,10-methyltetrahydrofolate are no substrates
Metals and ions: Mg2+ (dependent)
Inhibitors (-): 5-formyl,10-methyltetrahydrofolate (weak inhibitor); 5-Formyltetrahydrohomofolate (effective inhibitor); N-(4-{[2-(2-amino-5-formyl-4-oxo-1,4,5,6,7,8-hexahydropteridin-6-yl)ethyl](methyl)amino}benzoyl)-L-glutamic acid (at 37°C in 100 mM MES, pH 6.0); [6R,S]-5-formyl,10-methyltetrahydrofolateGlu3; [6R,S]-5-formyl,11-methyltetrahydrohomofolate
Ki: 0.0007 mM for 5-Formyltetrahydrohomofolate (at 37°C in 100 mM MES, pH 6.0); 0.001 mM for 5-formyl,10-methyltetrahydrofolate (at 37°C in 100 mM MES, pH 6.0); 0.006 mM for [6R,S]-5-formyl,11-methyltetrahydrohomofolate (at 37°C in 100 mM MES, pH 6.0); 0.02 mM for [6R,S]-5-formyl,10-methyltetrahydrofolateGlu3 (at 37°C in 100 mM MES, pH 6.0)
KM: 0.009 mM for 5-formyltetrahydrofolate (mutant enzyme Y151A, in 100 mM MES, pH 6.0, at 37°C); 0.01 mM for 5-formyltetrahydrofolate (wild type enzyme, in 100 mM MES, pH 6.0, at 37°C); 0.047 mM for 5-formyltetrahydrofolate (mutant enzyme Y152F, in 100 mM MES, pH 6.0, at 37°C); 3 mM for 5-formyltetrahydrofolate (mutant enzyme Y152A, in 100 mM MES, pH 6.0, at 37°C)
kcat: 0.02 s-1 for 5-formyltetrahydrofolate (mutant enzyme Y152A, in 100 mM MES, pH 6.0, at 37°C); 0.92 s-1 for 5-formyltetrahydrofolate (mutant enzyme Y151A, in 100 mM MES, pH 6.0, at 37°C); 3.33 s-1 for 5-formyltetrahydrofolate (wild type enzyme, in 100 mM MES, pH 6.0, at 37°C); 4.3 s-1 for 5-formyltetrahydrofolate (mutant enzyme Y152F, in 100 mM MES, pH 6.0, at 37°C)
Source tissue: liver
Variants: Y151 (able to use 5-formyltetrahydrohomofolate as a substrate); Y152A (increased turnover rate compared to the wild type enzyme); Y152F (decreased turnover rate compared to the wild type enzyme)
Names used: 5,10-Methenyltetrahydrofolate synthetase; Methenyltetrahydrofolate synthetase; MTHFS

Field, M.S.; Szebenyi, D.M.; Stover, P.J. Regulation of de novo purine biosynthesis by methenyltetrahydrofolate synthetase in neuroblastoma (2006), J. Biol. Chem., 281, 4215-4221.
Organisms: Homo sapiens
Substrates and products: ATP + 5-formyltetrahydrofolate -> ADP + 5,10-methenyltetrahydrofolate + phosphate
Inhibitors (-): 10-formylfolic acid; folic acid; folic acid pentaglutamate; folic acid triglutamate; [6R,S]-10-formyltetrahydrofolate triglutamate; [6R,S]-10-formyltetrahydrohomofolate; [6R,S]-10-formyltetrahydropteroate; [6R,S]-5-formyltetrahydrohomofolate; [6R]-10-formyltetrahydrofolate
Ki: 0.00003 mM for [6R,S]-10-formyltetrahydrofolate triglutamate (at 37°C in 100 mM MES, pH 6.0); 0.0001 mM for folic acid pentaglutamate (at 37°C in 100 mM MES, pH 6.0); 0.00015 mM for [6R]-10-formyltetrahydrofolate (at 37°C in 100 mM MES, pH 6.0); 0.0002 mM for [6R,S]-10-formyltetrahydrohomofolate (at 37°C in 100 mM MES, pH 6.0); 0.0007 mM for [6R,S]-5-formyltetrahydrohomofolate (at 37°C in 100 mM MES, pH 6.0); 0.0017 mM for folic acid triglutamate (at 37°C in 100 mM MES, pH 6.0); 0.005 mM for [6R,S]-10-formyltetrahydropteroate (at 37°C in 100 mM MES, pH 6.0); 0.013 mM for 10-formylfolic acid (at 37°C in 100 mM MES, pH 6.0); 0.058 mM for folic acid (at 37°C in 100 mM MES, pH 6.0)
Source tissue: neuroblastoma cell
Names used: Methenyltetrahydrofolate synthetase; MTHFS

Anantharaman, V.; Aravind, L. Diversification of catalytic activities and ligand interactions in the protein fold shared by the sugar isomerases, eIF2B, DeoR transcription factors, acyl-CoA transferases and methenyltetrahydrofolate synthetase (2006), J. Mol. Biol., 356, 823-842.
Organisms: Saccharomyces cerevisiae
Substrates and products: ATP + 5-formyltetrahydrofolate -> ADP + 5,10-methenyltetrahydrofolate + phosphate
Names used: 5,10-Methenyltetrahydrofolate synthetase; Fau1p; Methenyltetrahydrofolate synthetase; MTHFS

Hancock, A.N.; Coleman, R.S.; Johnson, R.T.; Sarisky, C.A.; Johann, T.W. Investigations of the roles of arginine 115 and lysine 120 in the active site of 5,10-methenyltetrahydrofolate synthetase from Mycoplasma pneumoniae (2008), Protein J., 27, 303-308.
Organisms: Mycoplasma pneumoniae
Protein: MPN_348 (P75430)
Substrates and products: ATP + 5-formyltetrahydrofolate -> ADP + 5,10-methenyltetrahydrofolate + phosphate
KM: 0.0025 mM for 5-formyltetrahydrofolate (wild type enzyme, in 200 mM MES pH 6.0, with 30 mM NaCl, 10 mM MgCl2, 0.1% (v/v) Triton X-100, and 0.01% (v/v) 2-mercaptoethanol, at 37°C); 0.0071 mM for 5-formyltetrahydrofolate (mutant enzyme K120A, in 200 mM MES pH 6.0, with 30 mM NaCl, 10 mM MgCl2, 0.1% (v/v) Triton X-100, and 0.01% (v/v) 2-mercaptoethanol, at 37°C); 0.076 mM for ATP (wild type enzyme, in 200 mM MES pH 6.0, with 30 mM NaCl, 10 mM MgCl2, 0.1% (v/v) Triton X-100, and 0.01% (v/v) 2-mercaptoethanol, at 37°C); 1.2 mM for ATP (mutant enzyme K120A, in 200 mM MES pH 6.0, with 30 mM NaCl, 10 mM MgCl2, 0.1% (v/v) Triton X-100, and 0.01% (v/v) 2-mercaptoethanol, at 37°C)
kcat: 0.79 s-1 for 5-formyltetrahydrofolate (wild type enzyme, in 200 mM MES pH 6.0, with 30 mM NaCl, 10 mM MgCl2, 0.1% (v/v) Triton X-100, and 0.01% (v/v) 2-mercaptoethanol, at 37°C); 1 s-1 for ATP (wild type enzyme, in 200 mM MES pH 6.0, with 30 mM NaCl, 10 mM MgCl2, 0.1% (v/v) Triton X-100, and 0.01% (v/v) 2-mercaptoethanol, at 37°C); 1.3 s-1 for 5-formyltetrahydrofolate (mutant enzyme K120A, in 200 mM MES pH 6.0, with 30 mM NaCl, 10 mM MgCl2, 0.1% (v/v) Triton X-100, and 0.01% (v/v) 2-mercaptoethanol, at 37°C); 1.7 s-1 for ATP (mutant enzyme K120A, in 200 mM MES pH 6.0, with 30 mM NaCl, 10 mM MgCl2, 0.1% (v/v) Triton X-100, and 0.01% (v/v) 2-mercaptoethanol, at 37°C)
Variants: K120A (the mutant shows increased Km and turnover number values for ATP and 5-formyltetrahydrofolate compared to the wild type enzyme); R115A (the mutant shows no activity)
Cloning: wild type and mutant enzymes are expressed in Escherichia coli strain BL21(DE3)/pSJS1244
Purification: Talon metal affinity resin chromatography and Sephadex G-25 gel filtration
Names used: 5,10-Methenyltetrahydrofolate synthetase; MTHFS

Field, M.; Anguera, M.; Page, R.; Stover, P. 5,10-Methenyltetrahydrofolate synthetase activity is increased in tumors and modifies the efficacy of antipurine LY309887 (2009), Arch. Biochem. Biophys., 481, 145-150.
Organisms: Homo sapiens, Mus musculus
Natural substrates and products: ATP + 5-formyltetrahydrofolate -> ADP + phosphate + 5,10-methenyltetrahydrofolate [Mus musculus, Homo sapiens]; increased MTHFS expression affects the efficacy of the glycinamide ribonucleotide formyltransferase inhibitor LY309887, overview. SH-SY5Y neuroblastoma with increased MTHFS expression display a 4fold resistance to the GARFT inhibitor LY309887, but do not exhibit resistance to the thymidylate synthase inhibitor Pemetrexed. [Homo sapiens]
Cofactors: ATP [Mus musculus, Homo sapiens]
Inhibitors (-): lometrexol (competitive inhibition of murine MTHFS in vitro) [Homo sapiens, Mus musculus]; LY309887 (competitive inhibition of murine MTHFS in vitro) [Homo sapiens, Mus musculus]; inhibition mechanism overview [Homo sapiens]; pemetrexed (competitive inhibition of murine MTHFS in vitro) [Homo sapiens, Mus musculus]; [6R]-10-formyltetrahydrofolate [Mus musculus]
Ki: 0.00015 mM for [6R]-10-formyltetrahydrofolate [Mus musculus]; 0.006 mM for LY309887 [Mus musculus]; 0.009 mM for lometrexol [Mus musculus]; 0.048 mM for pemetrexed [Mus musculus]
IC50: 0.014 mM for LY309887 (wild-type SH-SY5Y cells) [Homo sapiens]; 0.029 mM for LY309887 (recombinant SH-SY5Y cells overexpressing MTHFS) [Homo sapiens]; 0.033 mM for pemetrexed (wild-type SH-SY5Y cells) [Homo sapiens]; 0.045 mM for pemetrexed (recombinant SH-SY5Y cells overexpressing MTHFS) [Homo sapiens]; 0.223 mM for lometrexol (recombinant SH-SY5Y cells overexpressing MTHFS) [Homo sapiens]; 0.303 mM for lometrexol (wild-type SH-SY5Y cells) [Homo sapiens]
Function: metabolism (the enzyme is part of the folate-dependent one-carbon metabolism in the cytoplasm, overview) [Mus musculus, Homo sapiens]
Expression: up-regulated (5,10-methenyltetrahydrofolate synthetase expression is upregulated in tumors) [Homo sapiens]
Localisation: cytoplasm [Mus musculus, Homo sapiens]
Source tissue: SH-SY5Y cell (a neuroblastoma cell line) [Mus musculus]
Temperature optimum: 37 °C (assay at) [Mus musculus, Homo sapiens]
Names used: 5,10-Methenyltetrahydrofolate synthetase [Mus musculus, Homo sapiens]; MTHFS [Homo sapiens]

Wu, D.; Li, Y.; Song, G.; Cheng, C.; Zhang, R.; Joachimiak, A.; Shaw, N.; Liu, Z.J. Structural basis for the inhibition of human 5,10-methenyltetrahydrofolate synthetase by N10-substituted folate analogues (2009), Cancer Res., 69, 7294-7301.
Organisms: Homo sapiens
Protein: MTHFS (P49914)
Natural substrates and products: ATP + 5-formyltetrahydrofolate -> ADP + phosphate + 5,10-methenyltetrahydrofolate
Substrates and products: ATP + 5-formyltetrahydrofolate -> ADP + phosphate + 5,10-methenyltetrahydrofolate (folate binds in a spherical pocket, substrate binding and active site structure, structure-function analysis, detailed overview)
Cofactors: ATP
Function: malfunction (inhibition of MTHFS in human MCF-7 breast cancer cells arrests the growth of cells); physiological function (MTHFS regulates the flow of carbon through the one-carbon metabolic network, which supplies essential components for the growth and proliferation of cells)
Source tissue: MCF-7 cell
Variants: D154A (site-directed mutagenesis, the mutant shows 0.9% of the wild-type catalytic activity); E61A (site-directed mutagenesis, the mutant shows 8.6% of the wild-type catalytic activity); F55A (site-directed mutagenesis, the mutant shows 53.6% of the wild-type catalytic activity); F85A (site-directed mutagenesis, the mutant shows 72.3% of the wild-type catalytic activity); K10A (site-directed mutagenesis, the mutant shows 7.5% of the wild-type catalytic activity); K150A (site-directed mutagenesis, the mutant shows wild-type catalytic activity); M58A (site-directed mutagenesis, the mutant shows 121.6% of the wild-type catalytic activity); M90A (site-directed mutagenesis, the mutant shows 49.2% of the wild-type catalytic activity); R145A (site-directed mutagenesis, the mutant shows 2.3% of the wild-type catalytic activity); R148A (site-directed mutagenesis, the mutant shows 30.7% of the wild-type catalytic activity); R14A (site-directed mutagenesis, the mutant shows 12.9% of the wild-type catalytic activity); W109A (site-directed mutagenesis, the mutant shows 39.7% of the wild-type catalytic activity); Y152A (site-directed mutagenesis, the mutant shows 24.9% of the wild-type catalytic activity); Y153A (site-directed mutagenesis, the mutant shows 3.2% of the wild-type catalytic activity); Y83A (site-directed mutagenesis, the mutant shows wild-type catalytic activity)
Subunits: structure modelling, overview
Crystal structure: purified recombinant wild-type MTHFS in a binary complex with ADP, with the N5-iminium phosphate reaction intermediate, or as an enzyme-product complex, hanging drop method at 16°C, 600 nl protein solution, with or without 5 mM 5-formyltetrahydrofolate and 5 mM ATP, are equilibrated against 0.05 ml of reservoir solution containing 100 mM HEPES, pH 6.6, 20 mM MgCl2, 20 mM NiCl2, and 20% w/v PEG 3350, 2 days, X-ray diffraction structure determination and analysis
Cloning: cloning from brain cDNA library, expression of the His-tagged enzyme in Escherichia coli strain BL21
Purification: recombinant His-tagged enzyme from Escherichia coli strain BL21 by nickel affinity chromatography
Names used: 5,10-Methenyltetrahydrofolate synthetase; MTHFS

Jeanguenin, L.; Lara-Nunez, A.; Pribat, A.; Mageroy, M.H.; Gregory, J.F.; Rice, K.C.; de Crecy-Lagard, V.; Hanson, A.D. Moonlighting glutamate formiminotransferases can functionally replace 5-formyltetrahydrofolate cycloligase (2010), J. Biol. Chem., 285, 41557-41566.
Organisms: Escherichia coli
Protein: A0A061KWR9
Application: analysis (development of a functional complementation assay for 5-CHO-THF metabolism in Escherichia coli, based on deleting the gene encoding 5-FCL. The deletion mutant accumulates 5-formyltetrahydrofolate and,with glycine as sole nitrogen source, shows a growth defect, both phenotypes are complemented by bacterial or archaeal genes encoding glutamate formiminotransferase. Glutamate formiminotransferases functionally replace 5-formyltetrahydrofolate cyclo-ligases in certain prokaryotes)
Names used: ygfA

Ogwang, S.; Nguyen, H.T.; Sherman, M.; Bajaksouzian, S.; Jacobs, M.R.; Boom, W.H.; Zhang, G.F.; Nguyen, L. Bacterial conversion of folinic acid is required for antifolate resistance (2011), J. Biol. Chem., 286, 15377-15390.
Organisms: Mycolicibacterium smegmatis
Protein: MSMEG_5472 (A0R3H2)
Function: physiological function (mutant FUEL, which stands for folate utilization enzyme for leucovorin, is hypersusceptible to antifolates and unable to metabolize folinic acid. FUEL lacks 5,10-methenyltetrahydrofolate synthase MTHFS activity responsible for the only ATP-dependent, irreversible conversion of folinic acid to 5,10-methenyltetrahydrofolate. In trans expression of active MTHFS proteins from bacteria or human restores both antifolate resistance and folinic acid utilization to FUEL. Absence of MTHFS results in marked cellular accumulation of polyglutamylated species of folinic acid. MTHFS also affects Mycobacterium smegmatis utilization of monoglutamylated 5-methyltetrahydrofolate exogenously added to the medium)
Cloning: expression in Escherichia coli

Tolley, M.; Bickford, L.; Clare, K.; Johann, T.W. Investigations of amino acids in the ATP binding site of 5,10-methenyltetrahydrofolate synthetase (2012), Protein J., 31, 519-528.
Organisms: Mycoplasma pneumoniae
Natural substrates and products: ATP + 5-formyltetrahydrofolate -> ADP + phosphate + 5,10-methenyltetrahydrofolate
Cofactors: ATP
KM: 0.076 mM for ATP (wild type enzyme, in 200 mM MES (pH 6.0), 30 mM sodium chloride, 10 mM magnesium chloride, 0.1% (v/v) Triton X-100, and 0.01% (v/v) 2-mercaptoethanol at 37°C); 0.086 mM for ATP (mutant enzyme D81A, in 200 mM MES (pH 6.0), 30 mM sodium chloride, 10 mM magnesium chloride, 0.1% (v/v) Triton X-100, and 0.01% (v/v) 2-mercaptoethanol at 37°C); 0.15 mM for ATP (mutant enzyme D151A, in 200 mM MES (pH 6.0), 30 mM sodium chloride, 10 mM magnesium chloride, 0.1% (v/v) Triton X-100, and 0.01% (v/v) 2-mercaptoethanol at 37°C); 1-4 mM for 5-formyltetrahydrofolate (mutant enzyme D151A, in 200 mM MES (pH 6.0), 30 mM sodium chloride, 10 mM magnesium chloride, 0.1% (v/v) Triton X-100, and 0.01% (v/v) 2-mercaptoethanol at 37°C); 1.1 mM for ATP (mutant enzyme K3D/D151K, in 200 mM MES (pH 6.0), 30 mM sodium chloride, 10 mM magnesium chloride, 0.1% (v/v) Triton X-100, and 0.01% (v/v) 2-mercaptoethanol at 37°C); 1.2 mM for ATP (mutant enzyme K120A, in 200 mM MES (pH 6.0), 30 mM sodium chloride, 10 mM magnesium chloride, 0.1% (v/v) Triton X-100, and 0.01% (v/v) 2-mercaptoethanol at 37°C); 2.5 mM for 5-formyltetrahydrofolate (wild type enzyme, in 200 mM MES (pH 6.0), 30 mM sodium chloride, 10 mM magnesium chloride, 0.1% (v/v) Triton X-100, and 0.01% (v/v) 2-mercaptoethanol at 37°C); 5 mM for ATP (mutant enzyme K3A, Km above 5 mM, in 200 mM MES (pH 6.0), 30 mM sodium chloride, 10 mM magnesium chloride, 0.1% (v/v) Triton X-100, and 0.01% (v/v) 2-mercaptoethanol at 37°C); 5 mM for ATP (mutant enzyme R125A, Km above 5 mM, in 200 mM MES (pH 6.0), 30 mM sodium chloride, 10 mM magnesium chloride, 0.1% (v/v) Triton X-100, and 0.01% (v/v) 2-mercaptoethanol at 37°C); 5 mM for ATP (mutant enzyme R7A, Km above 5 mM, in 200 mM MES (pH 6.0), 30 mM sodium chloride, 10 mM magnesium chloride, 0.1% (v/v) Triton X-100, and 0.01% (v/v) 2-mercaptoethanol at 37°C); 5 mM for ATP (mutant enzyme W153A, Km above 5 mM, in 200 mM MES (pH 6.0), 30 mM sodium chloride, 10 mM magnesium chloride, 0.1% (v/v) Triton X-100, and 0.01% (v/v) 2-mercaptoethanol at 37°C); 5.8 mM for 5-formyltetrahydrofolate (mutant enzyme D81A, in 200 mM MES (pH 6.0), 30 mM sodium chloride, 10 mM magnesium chloride, 0.1% (v/v) Triton X-100, and 0.01% (v/v) 2-mercaptoethanol at 37°C); 7.1 mM for 5-formyltetrahydrofolate (mutant enzyme K120A, in 200 mM MES (pH 6.0), 30 mM sodium chloride, 10 mM magnesium chloride, 0.1% (v/v) Triton X-100, and 0.01% (v/v) 2-mercaptoethanol at 37°C); 21 mM for 5-formyltetrahydrofolate (mutant enzyme W153A, in 200 mM MES (pH 6.0), 30 mM sodium chloride, 10 mM magnesium chloride, 0.1% (v/v) Triton X-100, and 0.01% (v/v) 2-mercaptoethanol at 37°C); 31 mM for 5-formyltetrahydrofolate (mutant enzyme R7A, in 200 mM MES (pH 6.0), 30 mM sodium chloride, 10 mM magnesium chloride, 0.1% (v/v) Triton X-100, and 0.01% (v/v) 2-mercaptoethanol at 37°C); 51 mM for 5-formyltetrahydrofolate (mutant enzyme K3A, in 200 mM MES (pH 6.0), 30 mM sodium chloride, 10 mM magnesium chloride, 0.1% (v/v) Triton X-100, and 0.01% (v/v) 2-mercaptoethanol at 37°C); 75 mM for 5-formyltetrahydrofolate (mutant enzyme R125A, in 200 mM MES (pH 6.0), 30 mM sodium chloride, 10 mM magnesium chloride, 0.1% (v/v) Triton X-100, and 0.01% (v/v) 2-mercaptoethanol at 37°C); 130 mM for 5-formyltetrahydrofolate (mutant enzyme K3D/D151K, in 200 mM MES (pH 6.0), 30 mM sodium chloride, 10 mM magnesium chloride, 0.1% (v/v) Triton X-100, and 0.01% (v/v) 2-mercaptoethanol at 37°C)
kcat: 0.046 s-1 for 5-formyltetrahydrofolate (mutant enzyme R7A, in 200 mM MES (pH 6.0), 30 mM sodium chloride, 10 mM magnesium chloride, 0.1% (v/v) Triton X-100, and 0.01% (v/v) 2-mercaptoethanol at 37°C); 0.1 s-1 for 5-formyltetrahydrofolate (mutant enzyme K3D/D151K, in 200 mM MES (pH 6.0), 30 mM sodium chloride, 10 mM magnesium chloride, 0.1% (v/v) Triton X-100, and 0.01% (v/v) 2-mercaptoethanol at 37°C); 0.17 s-1 for 5-formyltetrahydrofolate (mutant enzyme K3A, in 200 mM MES (pH 6.0), 30 mM sodium chloride, 10 mM magnesium chloride, 0.1% (v/v) Triton X-100, and 0.01% (v/v) 2-mercaptoethanol at 37°C); 0.35 s-1 for 5-formyltetrahydrofolate (mutant enzyme R125A, in 200 mM MES (pH 6.0), 30 mM sodium chloride, 10 mM magnesium chloride, 0.1% (v/v) Triton X-100, and 0.01% (v/v) 2-mercaptoethanol at 37°C); 0.77 s-1 for 5-formyltetrahydrofolate (mutant enzyme D81A, in 200 mM MES (pH 6.0), 30 mM sodium chloride, 10 mM magnesium chloride, 0.1% (v/v) Triton X-100, and 0.01% (v/v) 2-mercaptoethanol at 37°C); 0.8 s-1 for 5-formyltetrahydrofolate (mutant enzyme W153A, in 200 mM MES (pH 6.0), 30 mM sodium chloride, 10 mM magnesium chloride, 0.1% (v/v) Triton X-100, and 0.01% (v/v) 2-mercaptoethanol at 37°C); 1 s-1 for 5-formyltetrahydrofolate (wild type enzyme, in 200 mM MES (pH 6.0), 30 mM sodium chloride, 10 mM magnesium chloride, 0.1% (v/v) Triton X-100, and 0.01% (v/v) 2-mercaptoethanol at 37°C); 1.3 s-1 for 5-formyltetrahydrofolate (mutant enzyme D151A, in 200 mM MES (pH 6.0), 30 mM sodium chloride, 10 mM magnesium chloride, 0.1% (v/v) Triton X-100, and 0.01% (v/v) 2-mercaptoethanol at 37°C); 1.7 s-1 for 5-formyltetrahydrofolate (mutant enzyme K120A, in 200 mM MES (pH 6.0), 30 mM sodium chloride, 10 mM magnesium chloride, 0.1% (v/v) Triton X-100, and 0.01% (v/v) 2-mercaptoethanol at 37°C)
Variants: D124A (inactive); D151A (the mutant shows increased turnover number compared to the wild type enzyme); D154A (inactive); D81A (the mutant shows reduced turnover number compared to the wild type enzyme); K120A (the mutant shows increased turnover number compared to the wild type enzyme); K3A (the mutant shows strongly reduced turnover number compared to the wild type enzyme); K3D/D151K (the mutant shows strongly reduced turnover number compared to the wild type enzyme); K3D/D154 K (inactive); R125A (the mutant shows reduced turnover number compared to the wild type enzyme); R7A (the mutant shows severely reduced turnover number compared to the wild type enzyme); W153A (the mutant shows reduced turnover number compared to the wild type enzyme)
Cloning: expressed in Escherichia coli BL21(DE3)/pSJS1244 cells
Purification: Talon metal affinity column chromatography
Names used: 5,10-Methenyltetrahydrofolate synthetase; MTHFS

Burda, P.; Kuster, A.; Hjalmarson, O.; Suormala, T.; Buerer, C.; Lutz, S.; Roussey, G.; Christa, L.; Asin-Cayuela, J.; Kollberg, G.; Andersson, B.A.; Watkins, D.; Rosenblatt, D.S.; Fowler, B.; Holme, E.; Froese, D.S.; Baumgartner, M.R. Characterization and review of MTHFD1 deficiency four new patients, cellular delineation and response to folic and folinic acid treatment (2015), J. Inherit. Metab. Dis., 38, 863-872 .
Organisms: Homo sapiens
Protein: MTHFD1 (P11586)
Variants: E225Stop (mutation identified in a patient suffering MTHFD1 deficiency); splice site mutation (c.1674G>A) identified in a patient suffering MTHFD1 deficiency leads to exon skipping; S49F (mutation identified in a patient suffering MTHFD1 deficiency); T296I (mutation identified in a patient suffering MTHFD1 deficiency)
Application: medicine (identification of four patients from two different families, due to a missense mutation (c.806C>T, p.Thr296Ile) and a splice site mutation (c.1674G>A) leading to exon skipping,while the other three patients harboured a missense mutation (c.146C>T, p.Ser49Phe) and a premature stop mutation (c.673G>T, p.Glu225*). Patient fibroblasts show severely reduced methionine formation from [14C]-formate, which does not increase in cobalamin supplemented culture medium but is responsive to folic and folinic acid)
Names used: MTHFD1

Cooper, C.; Bryant, M.; Hogan, N.; Johann, T. Investigations of amino acids in the 5-formyltetrahydrofolate binding site of 5,10-methenyltetrahydrofolate synthetase from Mycoplasma pneumonia (2019), Protein J., 38, 409-418.
Organisms: Mycoplasmoides pneumoniae
Substrates and products: ATP + 5-formyltetrahydrofolate -> ADP + phosphate + 5,10-methenyltetrahydrofolate
KM: 0.076 mM for ATP (wild-type, pH 6, 37°C); 0.38 mM for ATP (mutant Y123F, pH 6, 37°C); 0.5-2 mM for ATP (mutant Y122F, pH 6, 37°C); 1-2 mM for 5-formyltetrahydrofolate (mutant Q144A, pH 6, 37°C); 1.4 mM for ATP (mutant Q144A, pH 6, 37°C); 2 mM for 5-formyltetrahydrofolate (mutant Y122F, pH 6, 37°C); 2.5 mM for 5-formyltetrahydrofolate (wild-type, pH 6, 37°C); 2.9 mM for ATP (mutant F118A, pH 6, 37°C); 3.5 mM for ATP (mutant Y122A, pH 6, 37°C); 3.7 mM for 5-formyltetrahydrofolate (mutant Y122A, pH 6, 37°C); 5.2 mM for 5-formyltetrahydrofolate (mutant Y123F, pH 6, 37°C); 20 mM for 5-formyltetrahydrofolate (mutant F118A, pH 6, 37°C)
kcat: 0.74 s-1 for ATP (mutant F118A, pH 6, 37°C); 0.97 s-1 for ATP (mutant Y122A, pH 6, 37°C); 1 s-1 for ATP (wild-type, pH 6, 37°C); 1.2 s-1 for ATP (mutant Y123F, pH 6, 37°C); 1.7 s-1 for ATP (mutant Y122F, pH 6, 37°C); 3.1 s-1 for ATP (mutant Q144A, pH 6, 37°C)
Variants: E55A (no residual activity. Residue is important for binding 5-formyltetrahydrofolate in the active site and/or for substrate turnover of the enzyme); E55Q (no residual activity. Residue is important for binding 5-formyltetrahydrofolate in the active site and/or for substrate turnover of the enzyme); F118A (mutation results in substantial increases in apparent Km value for both 5-formyltetrahydrofolate and ATP, but does not substantially affect catalytic turnover. Residue is important for binding 5-formyltetrahydrofolate in the active site and/or for substrate turnover of the enzyme); Q144A (substantial increase in Km values); Y122A (increase in Km values); Y122F (increase in Km values); Y123A (no residual activity. Residue is important for binding 5-formyltetrahydrofolate in the active site and/or for substrate turnover of the enzyme); Y123F (increase in Km values)